Compound: 2-Acetamido-6H-dibenzo[b,d]pyran-6-one
KEGG compound C14620

## Properties
- Formula: C15H11NO3
- Exact mass: 253.0739
- Mol weight: 253.2527

## Cross-references
- CAS: 5096-19-5
- PubChem: 17395620
- ChEBI: 34256
- NIKKAJI: J34.838D
